Regulon: LiuR regulon
Organism: Alteromonas macleodii 'Deep ecotype'
Source: RegPrecise 3
Regulator type: Transcription factor
Regulation mode: repressor
Size: 12 genes in 5 operons
Method: comparative genomics reconstruction; positions are relative to the first gene's start codon
Biological process: Branched-chain amino acid degradation
Regulator family: MerR
Regulator locus tag: MADE_02411
Regulog: LiuR - Alteromonadales

Regulated operons:
- liuR-liuA-liuB-liuC-liuD-liuE. Sites: CTTTACCTTAACGTAAAA at -164 (score 5.9); ATTAACGTTAACGTAAAC at -142 (score 5.5). Genes: liuR (MADE_02411): Predicted transcriptional regulator LiuR of leucine degradation pathway, MerR family; liuA (MADE_02412): Isovaleryl-CoA dehydrogenase (EC 1.3.99.10); liuB (MADE_02413): Methylcrotonyl-CoA carboxylase carboxyl transferase subunit (EC 6.4.1.4); liuC (MADE_02414): Methylglutaconyl-CoA hydratase (EC 4.2.1.18); liuD (MADE_02415): Methylcrotonyl-CoA carboxylase biotin-containing subunit (EC 6.4.1.4); liuE (MADE_02416): Hydroxymethylglutaryl-CoA lyase (EC 4.1.3.4).
- etfD. Sites: GTTGACGTTAACGTAAAC at -176 (score 6.2); GTTGACGTAAACGTCAAC at -138 (score 5.7). Genes: etfD (MADE_00995): Electron transfer flavoprotein-ubiquinone oxidoreductase (EC 1.5.5.1).
- ivdC-ivdE. Site: CTTTACGTTTACGTAAGG at -32 (score 5.9). Genes: ivdC (MADE_01905): Branched-chain acyl-CoA dehydrogenase (EC 1.3.99.12); ivdE (MADE_01906): Enoyl-CoA hydratase [valine degradation] (EC 4.2.1.17) / Enoyl-CoA hydratase [isoleucine degradation] (EC 4.2.1.17).
- ivdA. Sites: GTTTACGTTAACGTTAAT at -98 (score 5.6); TTTTACGTTAAGGTAAAG at -76 (score 5.7). Genes: ivdA (MADE_02410): 3-ketoacyl-CoA thiolase [isoleucine degradation] (EC 2.3.1.16).
- etfB-etfA. Sites: GTTGACGTTTACGTCAAC at -266 (score 5.9); GTTTACGTTAACGTCAAC at -228 (score 6.2). Genes: etfB (MADE_00996): Electron transfer flavoprotein, beta subunit; etfA (MADE_00997): Electron transfer flavoprotein, alpha subunit.
